Organism: Homo sapiens
Source: ICELLNET v2

Ligand -> receptor pairs (+ joins subunits):
- PSPN -> RET+GFRA4 (PMID 9491986)
- ARTN -> RET+GFRA3 (PMID 16765900, 9883723)
- GDNF -> RET+GFRA2 (PMID 9182803)
- NRTN -> RET+GFRA2 (PMID 9182803, 9192684)
- ARTN -> RET+GFRA1 (PMID 9883723)
- GDNF -> RET+GFRA1 (PMID 25242331)
- NRTN -> RET+GFRA1 (PMID 9182803, 9192684)

Ligand-side genes: ARTN (Artemin); GDNF (Glial cell line-derived neurotrophic factor); NRTN (Neurturin); PSPN (Persephin)
Receptor genes: GFRA1 (GDNF family receptor alpha-1); GFRA2 (GDNF family receptor alpha-2); GFRA3 (GDNF family receptor alpha-3); GFRA4 (GDNF family receptor alpha-4); RET (Proto-oncogene tyrosine-protein kinase receptor Ret)

Signalling family: Growth factor: GDNF family